Regulon: SO0193 regulon
Species: Shewanella sp W3-18-1
Database: RegPrecise 3
Biological process: Fatty acid metabolism
Regulator family: TetR
Regulator locus tag: Sputw3181_3683
Regulog: SO0193 - Shewanellaceae
Regulator type: Transcription factor
Regulation mode: repressor
Size: 2 genes in 1 operons
Method: comparative genomics reconstruction; positions are relative to the first gene's start codon

Regulated operons:
- SO0193-lplT. Site: ATTTTGAACATTGTTTTTTAT at -66 (score 6.3). Genes: SO0193 (Sputw3181_3683): fatty acid metabolism/phospholipid synthesis transcriptional regulator, TetR family; lplT (Sputw3181_3682): Lysophospholipid transporter LplT / 2-acylglycerophosphoethanolamine acyltransferase (EC 2.3.1.40) / Acyl-[acyl-carrier-protein] synthetase (EC 6.2.1.20).
